# HLF
Type: protein
Organism: Homo sapiens
Identifier: Q16534
Protein name: Transcription factor HLF

Targets:
- HLF down-regulates Apoptosis (phenotype) (indirect). PMID 23415677
- HLF down-regulates Cell_death (phenotype) (indirect). PMID 23415677